EC 6.3.2.17: tetrahydrofolate synthase (BRENDA) (part 5 of 7)
Reaction: ATP + tetrahydropteroyl-[gamma-Glu]n + L-glutamate = ADP + phosphate + tetrahydropteroyl-[gamma-Glu]n+1

Sheng, Y.; Khanam, N.; Tsaksis, Y.; Shi, X.M.; Lu, Q.S.; Bognar, A.L. Mutagenesis of folylpolyglutamate synthetase indicates that dihydropteroate and tetrahydrofolate bind to the same site (2008), Biochemistry, 47, 2388-2396.
Organisms: Escherichia coli, Lacticaseibacillus casei
Specific activity: 0.138 µmol/min/mg (chimera containing N-terminal residues 1-81 of Escherichia coli enzyme, residues 72-82 of Lactobacillus casei enzyme, and residues 93-422 of Escherichia coli enzyme, substrate 5,10-methylene-5,6,7,8-tetrahydrofolic acid, pH 9.8) [Lacticaseibacillus casei, Escherichia coli]; 0.376 µmol/min/mg (chimera containing N-terminal residues 1-81 of Escherichia coli enzyme, residues 72-82 of Lactobacillus casei enzyme, and residues 93-422 of Escherichia coli enzyme, substrate 7,8-dihydropteroate, pH 9.8) [Lacticaseibacillus casei, Escherichia coli]; 0.912 µmol/min/mg (chimera containing N-terminal residues 1-71 of Lactobacillus casei enzyme, residues 82-93 of Escherichia coli enzyme, and residues 83-428 of Lactobacillus casei enzyme, substrate 5,10-methylene-5,6,7,8-tetrahydrofolic acid, pH 9.8) [Lacticaseibacillus casei, Escherichia coli]; 1.3 µmol/min/mg (chimera containing N-terminal residues 1-298 of Lactobacillus casei enzyme, residues 288-422 of Escherichia coli enzyme, substrate 5,10-methylene-5,6,7,8-tetrahydrofolic acid, pH 9.8) [Lacticaseibacillus casei, Escherichia coli]; 4.1 µmol/min/mg (substrate 7,8-dihydropteroate, pH 9.8) [Escherichia coli]; 11.8 µmol/min/mg (substrate 5,10-methylene-5,6,7,8-tetrahydrofolic acid, pH 9.8) [Lacticaseibacillus casei]; 13.2 µmol/min/mg (substrate 5,10-methylene-5,6,7,8-tetrahydrofolic acid, pH 9.8) [Escherichia coli]
Variants: A155H (drastic increases in Km values) [Escherichia coli]; A155W (13fold increase in Km value for dihydropteroate) [Escherichia coli]; D151A (mutation in residue specific for dihydropteroate binding, mutant is defective in using tetrahydrofolate as substrate) [Lacticaseibacillus casei]; D154A (mutation in residue specific for dihydropteroate binding, 200fold increase in Km value for substrate 5,6,7,8-tetrahydropteroyl-gamma-(L-Glu)2) [Escherichia coli]; F121A (50fold increase in Km for 5,10-methylene-5,6,7,8-tetrahydrofolic acid) [Lacticaseibacillus casei]; F75A (increase in Km value for 5,10-methylene-5,6,7,8-tetrahydrofolic acid, decreases in Km values for ATP and L-Glu) [Lacticaseibacillus casei]; construction of domain-swap chimera proteins between the Escherichia coli and the Lactobacillus casei enzymes. Chimera possess both folate or pteroate binding properties and enzymatic activities of their amino terminal portion, suggesting that the N-terminal domain determines the folate substrate specificity. Mutants with swapped omega loops, containing a folate binding site, retain the activities and folate or pteroate binding properties of the rest of the enzyme. Mutating Lactobacillus casei folypolyglutamate synthetase to contain an Escherichia coli folypolyglutamate synthetase dihydropteroate binding loop does not alter its substrate specificity to using dihydropteroate as a substrate [Lacticaseibacillus casei]; expression of the amino-terminal domain with residues 1-287. The domain binds tetrahydrofolate and dihydropteroate with the same affinity as the intact enzyme. Construction of domain-swap chimera proteins between the Escherichia coli and the Lactobacillus casei enzymes. Chimera possess both folate or pteroate binding properties and enzymatic activities of their amino terminal portion, suggesting that the N-terminal domain determines the folate substrate specificity. Mutants with swapped omega loops, containing a folate binding site, retain the activities and folate or pteroate binding properties of the rest of the enzyme. Mutating Lactobacillus casei folypolyglutamate synthetase to contain an Escherichia coli folypolyglutamate synthetase dihydropteroate binding loop does not alter its substrate specificity to using dihydropteroate as a substrate [Escherichia coli]; R15E (increases in Km values) [Lacticaseibacillus casei]; S152A (decrease in Vmax) [Lacticaseibacillus casei]; S152W (increases in Km values) [Lacticaseibacillus casei]; T119W (100fold increase in Km for 5,10-methylene-5,6,7,8-tetrahydrofolic acid) [Lacticaseibacillus casei]; T122H (drastic increases in Km values) [Escherichia coli]; T122W (drastic increases in Km values) [Escherichia coli]; Y414A (decrease in Km values for ATP, increase in Km for L-Glu) [Lacticaseibacillus casei]

Tomsho, J.W.; Moran, R.G.; Coward, J.K. Concentration-dependent processivity of multiple glutamate ligations catalyzed by folylpoly-gamma-glutamate synthetase (2008), Biochemistry, 47, 9040-9050.
Organisms: Homo sapiens
Reaction and mechanism: ATP + tetrahydropteroyl-[gamma-Glu]n + L-glutamate = ADP + phosphate + tetrahydropteroyl-[gamma-Glu]n+1 (processive mechanism, in which the folate is the first substrate to bind and the folate-Glu product is the last to be released)
Natural substrates and products: folylpoly-gamma-glutamate synthetase can catalyze the processive addition of approximately four glutamate residues to (6R)-5,10-dideaza-5,6,7,8-tetrahydropteroylglutamic acid. The degree of processivity is dependent on the concentration of the folate substrate, thus suggesting a mechanism for the regulation of folate polyglutamate synthesis in cells

Nagai, S.; Takenaka, K.; Sonobe, M.; Wada, H.; Tanaka, F. Schedule-dependent synergistic effect of pemetrexed combined with gemcitabine against malignant pleural mesothelioma and non-small cell lung cancer cell lines (2008), Chemotherapy, 54, 166-175.
Organisms: Homo sapiens
Activators (+): pemetrexed (treatment of 211-H cells results in significantly higher expression of foloylpolyglutamate synthase and reduced folate carrier 1. Pemetrexed shows potent cytotoxicity in 211-H cells)
Source tissue: A-549 cell; MSTO-211H cell; NCI-H1299 cell
Application: medicine (pemetrexed shows potent cytotoxicity in 211-H cells compared to A-549 cells and H-1299 cells, accompanied by significantly higher expression of foloylpolyglutamate synthase and reduced folate carrier 1. Simulltaneous exposure of pemtrexed and gemcitabine is antagonistic in all cell lines tested, while strong synergism is observed in 211-H cells when pemetrexed precedes gemcitabine)

Wettergren, Y.; Odin, E.; Nilsson, S.; Carlsson, G.; Gustavsson, B. p161NK4a gene promoter hypermethylation in mucosa as a prognostic factor for patients with colorectal cancer (2008), Mol. Med., 14, 412-421.
Organisms: Homo sapiens
Protein: patients with colorectal cancer
Application: medicine (reduced folate carrier-1 and folylpolyglutamate synthase gene expression levels are significantly correlated in patients lacking p16 promoter hypermethylation in mucosa, but not at all correlated in patients having hypermethylation in mucosa. p16 Hypermethylation in mucosa of colorectal cancer patients is an independent prognostic parameter for cancer-specific survival as well as an independent predictor of disease-free survival)

Kwon, Y.K.; Lu, W.; Melamud, E.; Khanam, N.; Bognar, A.; Rabinowitz, J.D. A domino effect in antifolate drug action in Escherichia coli (2008), Nat. Chem. Biol., 4, 602-608.
Organisms: Escherichia coli
Inhibitors (-): dihydrofolate (treatment of cells with trimethoprim leads to inhibition due to accumulation of dihydrofolate through the inhibition of dihydrofolate reductase. Therefore falling dihydrofolate reductase activity leads to falling folylpolyglutamate synthase activity in a domino-like cascade); trimethoprim (treatment of cells leads to inhibition due to accumulation of dihydrofolate through the inhibition of dihydrofolate reductase. Therefore falling dihydrofolate reductase activity leads to falling folylpolyglutamate synthase activity in a domino-like cascade)

McGuire, J.J.; Bartley, D.M.; Tomsho, J.W.; Haile, W.H.; Coward, J.K. Inhibition of human folylpolyglutamate synthetase by diastereomeric phosphinic acid mimics of the tetrahedral intermediate (2009), Arch. Biochem. Biophys., 488, 140-145.
Organisms: Homo sapiens
Inhibitors (-): 2-[[[(4S)-4-carboxy-4-[(4-[[(2,4-diaminopteridin-6-yl)methyl](methyl)amino]benzoyl)amino]butyl](hydroxy)phosphoryl]methyl]pentanedioic acid; 2-[[[(4S)-4-[(4-[2-[(6R)-2-amino-4-oxo-3,4,5,6,7,8-hexahydropyrido[2,3-d]pyrimidin-6-yl]ethyl]benzoyl)amino]-4-carboxybutyl](hydroxy)phosphoryl]methyl]pentanedioic acid; 2-[[[(4S)-4-[(4-[[(2-amino-4-oxo-3,4-dihydropteridin-6-yl)methyl]amino]benzoyl)amino]-4-carboxybutyl](hydroxy)phosphoryl]methyl]pentanedioic acid; N-(4-[[(2-amino-4-oxo-3,4-dihydropteridin-6-yl)methyl]amino]benzoyl)-L-gamma-glutamyl-5-[(2,4-dicarboxybutyl)(hydroxy)phosphoryl]-L-norvaline
IC50: for 2-[[[(4S)-4-carboxy-4-[(4-[[(2,4-diaminopteridin-6-yl)methyl](methyl)amino]benzoyl)amino]butyl](hydroxy)phosphoryl]methyl]pentanedioic acid (45 nM for species of low mobility, 3.5 nm for species of high mobility); for 2-[[[(4S)-4-[(4-[2-[(6R)-2-amino-4-oxo-3,4,5,6,7,8-hexahydropyrido[2,3-d]pyrimidin-6-yl]ethyl]benzoyl)amino]-4-carboxybutyl](hydroxy)phosphoryl]methyl]pentanedioic acid (51 nM for species of low mobility, 1.7 nM for species of high mobility); for N-(4-[[(2-amino-4-oxo-3,4-dihydropteridin-6-yl)methyl]amino]benzoyl)-L-gamma-glutamyl-5-[(2,4-dicarboxybutyl)(hydroxy)phosphoryl]-L-norvaline (576 nM for species of low mobility, 98 nM for species of high mobility); for 2-[[[(4S)-4-[(4-[[(2-amino-4-oxo-3,4-dihydropteridin-6-yl)methyl]amino]benzoyl)amino]-4-carboxybutyl](hydroxy)phosphoryl]methyl]pentanedioic acid (65 nM for species of low mobility, 6.5 nM for species of high mobility)
Cloning: expression in Sf9 cells
Names used: folypolyglutamate synthetase; FPGS

Izbicka, E.; Diaz, A.; Streeper, R.; Wick, M.; Campos, D.; Steffen, R.; Saunders, M. Distinct mechanistic activity profile of pralatrexate in comparison to other antifolates in in vitro and in vivo models of human cancers (2009), Cancer Chemother. Pharmacol., 64, 993-999.
Organisms: Homo sapiens
Substrates and products: L-glutamate + ATP + aminopterin -> ? (assay at 37°C)
Source tissue: NCI-H460 cell
Temperature optimum: 37 °C (assay at)
Names used: folypolyglutamate synthetase; FPGS

Nannizzi, S.; Veal, G.J.; Giovannetti, E.; Mey, V.; Ricciardi, S.; Ottley, C.J.; Del Tacca, M.; Danesi, R. Cellular and molecular mechanisms for the synergistic cytotoxicity elicited by oxaliplatin and pemetrexed in colon cancer cell lines (2009), Cancer Chemother. Pharmacol., 66, 547 - 558.
Organisms: Homo sapiens
Expression: correlation between expression and decrease in cell sensitivity
Source tissue: HT-29 cell; LS174T cell; SW-620 cell; WiDr cell
Names used: folypolyglutamate synthase; FPGS

Leclerc, G.J.; Mou, C.; Leclerc, G.M.; Mian, A.M.; Barredo, J.C. Histone deacetylase inhibitors induce FPGS mRNA expression and intracellular accumulation of long-chain methotrexate polyglutamates in childhood acute lymphoblastic leukemia: implications for combination therapy (2010), Leukemia, 24, 552-562.
Organisms: Homo sapiens
Function: metabolism (metabolizes methotrexate, a universal component of acute lymphoblastic leukemia, into long-chain poylglutamates, resulting in enhanced cytotoxicity from prolonged inhibition of dihydrofolate reductase and thymidylate synthetase)
Expression: up-regulated (2- to 5fold increased mRNA expression after treatment with sodium butyrate or suberoylanilide hydroxamic acid)
Localisation: cell nucleus
Source tissue: CCRF-CEM cell; NALM-6 cell
Names used: folypoly-gamma-glutamate synthetase; FPGS

Wang, P.; Wang, Q.; Yang, Y.; Coward, J.K.; Nzila, A.; Sims, P.F.; Hyde, J.E. Characterisation of the bifunctional dihydrofolate synthase-folylpolyglutamate synthase from Plasmodium falciparum; a potential novel target for antimalarial antifolate inhibition (2010), Mol. Biochem. Parasitol., 172, 41-51.
Organisms: Plasmodium falciparum
Substrates and products: ATP + 5,6,7,8-tetrahydrofolate + L-glutamate -> ADP + phosphate + 5,6,7,8-tetrahydrofolyl-Glu; ATP + L-glutamate + tetrahydrofolate-Glu -> ADP + phosphate + tetrahydrofolyl-Glu2 (assay at pH 10, 37°C)
Inhibitors (-): 2-[[(4-[[(2-amino-4-oxo-3,4-dihydropteridin-6-yl)methyl]amino]phenyl)(hydroxy)phosphoryl]methyl]pentanedioic acid; 2-[[[(3S)-3-[(4-[[(2-amino-4-oxo-3,4-dihydropteridin-6-yl)methyl]amino]benzoyl)amino]-3-carboxypropyl](hydroxy)phosphoryl]methyl]pentanedioic acid
Ki: 0.000091 mM for 2-[[[(3S)-3-[(4-[[(2-amino-4-oxo-3,4-dihydropteridin-6-yl)methyl]amino]benzoyl)amino]-3-carboxypropyl](hydroxy)phosphoryl]methyl]pentanedioic acid; 0.00063 mM for 2-[[(4-[[(2-amino-4-oxo-3,4-dihydropteridin-6-yl)methyl]amino]phenyl)(hydroxy)phosphoryl]methyl]pentanedioic acid
IC50: 0.00039 mM for 2-[[[(3S)-3-[(4-[[(2-amino-4-oxo-3,4-dihydropteridin-6-yl)methyl]amino]benzoyl)amino]-3-carboxypropyl](hydroxy)phosphoryl]methyl]pentanedioic acid
KM: 0.00096 mM for 5,6,7,8-tetrahydrofolate
Expression: expressed as single bifunctional protein with dihydrofolate synthase, EC 6.3.2.12
Subunits: monomer
pH optimum: 10 (assay at)
Temperature optimum: 37 °C (assay at)
Cloning: expression in Escherichia coli BL21 cells
Application: medicine (target for antimalarial therapy)
Names used: folypolyglutamate synthase; FPGS; PfDHFS-FPGS (bifunctional protein together with dihydrofolate synthase, EC 6.3.2.12)

Pike, S.T.; Rajendra, R.; Artzt, K.; Appling, D.R. Mitochondrial C1-tetrahydrofolate synthase (MTHFD1L) supports the flow of mitochondrial one-carbon units into the methyl cycle in embryos (2010), J. Biol. Chem., 285, 4612-4620.
Organisms: Mus musculus
Localisation: mitochondrion (MTHFD1L enzyme is present and functional in mitochondria from normal embryonic tissues and embryonic fibroblast cell lines)
Source tissue: embryo (the MTHFD1L transcript is detected at all stages of mouse embryogenesis examined); embryonic cell line
Names used: Folylpolyglutamate synthetase; MTHFD1L

Leclerc, G.J.; Sanderson, C.; Hunger, S.; Devidas, M.; Barredo, J.C. Folylpolyglutamate synthetase gene transcription is regulated by a multiprotein complex that binds the TEL-AML1 fusion in acute lymphoblastic leukemia (2010), Leuk. Res., 34, 1601-1609.
Organisms: Homo sapiens
Expression: down-regulated (both TEL-AML1 and E2A-PBX1 down-regulate FPGS gene transcription through association with this multiprotein complex, and this complex also influences FPGS expression throughout lymphoblast cell cycle progression)
Source tissue: acute lymphoblastic leukemia cell; acute lymphoblastic leukemia cell line
Names used: Folylpolyglutamate synthetase; FPGS

Srivastava, A.C.; Ramos-Parra, P.A.; Bedair, M.; Robledo-Hernandez, A.L.; Tang, Y.; Sumner, L.W.; Diaz de la Garza, R.I.; Blancaflor, E.B. The folylpolyglutamate synthetase plastidial isoform is required for postembryonic root development in Arabidopsis (2011), Plant Physiol., 155, 1237-1251.
Organisms: Arabidopsis thaliana
Function: malfunction (disruption of FPGS leads to short primary roots and root hairs. Phenotype is associated with a disorganized quiescent center, dissipated auxin gradient in the root cap, bundled actin cytoskeleton, and reduced cell division and expansion. The root growth and quiescent center defects of mutant are rescued by exogenous application of 5-formyl-tetrahydrofolate)
Names used: Folylpolyglutamate synthetase; FPGS

Jiang, L.; Liu, Y.; Sun, H.; Han, Y.; Li, J.; Li, C.; Guo, W.; Meng, H.; Li, S.; Fan, Y.; Zhang, C. The mitochondrial folylpolyglutamate synthetase gene is required for nitrogen utilization during early seedling development in Aarabidopsis (2013), Plant Physiol., 161, 971-989.
Organisms: Arabidopsis thaliana
Protein: FPGS2 (F4J2K2), FPGS1 (F4K2A1) (FPGS2 (F4J2K2): DFC; gene dfc encoding isozyme DFC; FPGS1 (F4K2A1): FPGS1; gene dfb encoding isozyme FPGS1)
Natural substrates and products: ATP + tetrahydropteroyl-[gamma-Glu]n + L-glutamate -> ADP + phosphate + tetrahydropteroyl-[gamma-Glu]n+1
Cofactors: ATP
Function: malfunction (deficiency in N utilization in an Arabidopsis thaliana transfer DNA insertion mutant of the mitochondrial folylpolyglutamate synthetase gene DFC. The mutant seedlings display several metabolic changes that are typical of plant responses to low-N stress, including increased levels of starch and anthocyanin synthesis as well as decreased levels of soluble protein and free amino acid, as compared to wild-type seedlings with sufficient external N. Isozyme FPGS1 can partially compensate for isozyme DFC defect. No significant differences in growth, development, or fertility are observed between wild-type and dfc plants in soil); malfunction (isozyme FPGS1 can partially compensate for isozyme DFC defect); folate profiles in Arabidopsis seedlings, overview; physiological function (the mitochondrial folylpolyglutamate synthetase catalyzes the conjugation of glutamate residues to the tetrahydrofolate during folate synthesis)
Localisation: mitochondrion
Source tissue: seedling
Names used: Folylpolyglutamate synthetase; FPGS1 (gene name, UniProt); FPGS2 (gene name, UniProt)

Piwkham, D.; Siriboonpiputtana, T.; Beuten, J.; Pakakasama, S.; Gelfond, J.A.; Paisooksantivatana, K.; Tomlinson, G.E.; Rerkamnuaychoke, B. Mutation screening and association study of the folylpolyglutamate synthetase (FPGS) gene with susceptibility to childhood acute lymphoblastic leukemia (2015), Asian Pac. J. Cancer Prev., 16, 4727-4732 .
Organisms: Homo sapiens
Protein: FPGS (Q05932)
Function: malfunction (loss of FPGS activity results in decreased cellular levels of antifolates and consequently to polyglutamatable antifolates in acute lymphoblastic leukemia (ALL). Common genetic polymorphisms in the FPGS coding region including rs7039789, rs1544105, and rs10106 are significantly associated with increased ALL risk in Thai children); physiological function (folylpolyglutamate synthetase (FPGS) is an important enzyme in the folate metabolic pathway and plays a central role in intracellular accumulation of folate and antifolate in several mammalian cell types)
Cloning: gene FPGS, genotyping of 134 children suffering acute lymphoblastic leukemia (ALL), overview
Names used: Folylpolyglutamate synthetase; FPGS

Meng, H.; Xu, B.; Zhang, C.; Jiang, L. Arabidopsis plastidial folylpolyglutamate synthetase is required for nitrogen metabolism under nitrate-limited condition in darkness (2017), Biochem. Biophys. Res. Commun., 482, 277-281 .
Organisms: Arabidopsis thaliana, Arabidopsis thaliana Col-0
Protein: FPGS1 (F4K2A1) [Arabidopsis thaliana, Arabidopsis thaliana Col-0]
Function: malfunction (a T-DNA insertion mutant (atdfb-3) of the plastidial folylpolyglutamate synthetase gene (AtDFB) is defective in folate metabolism and nitrogen metabolism under nitrate-limited conditions in darkness. Exogenous applied 5-formyl-tetrahydrofolate (5-F-THF) completely restores nitrogen content, soluble protein, total amino acids, individual amino acids including Glu, Gln, Asp, Asn, Pro, Arg and Met, nitrate, and endogenous 5-F-THF in atdfb-3 to the wild-type level. Ser in atdfb-3 is 19.94fold higher than that in the wild-type, the content of 5-F-THF in the wild-type and atdfb-3is 203.40fold and 120.75fold, respectively, of that without 5-F-THF application. At the same time the application of 5-F-THF partially restored the content of Ser and nitrite in the mutant. The mutant phenotype shows atdfb-dramatically shortened hypocotyls, altered nitrogen and folate metabolism under nitrate-limited condition, and exogenous applied 5-F-THF completely restored hypocotyl length in atdfb-3 seedlings with nitrate as the sole nitrogen source) [Arabidopsis thaliana]; physiological function (intact folate metabolism is necessary for nitrogen metabolism in Arabidopsis thaliana under nitrate-limited condition in darkness, providing novel insights into function of folate) [Arabidopsis thaliana]
Localisation: chloroplast [Arabidopsis thaliana]
Names used: AtDFB [Arabidopsis thaliana]; folylpolyglutamate synthetase 1 [Arabidopsis thaliana]; FPGS [Arabidopsis thaliana]; FPGS1 [Arabidopsis thaliana]

Srivastava, A.C.; Chen, F.; Ray, T.; Pattathil, S.; Pena, M.J.; Avci, U.; Li, H.; Huhman, D.V.; Backe, J.; Urbanowicz, B.; Miller, J.S.; Bedair, M.; Wyman, C.E.; Sumner, L.W.; York, W.S.; Hahn, M.G.; Dixon, R.A.; Blancaflor, E.B.; Tang, Y. Loss of function of folylpolyglutamate synthetase 1 reduces lignin content and improves cell wall digestibility in Arabidopsis (2015), Biotechnol. Biofuels, 8, 224 .
Organisms: Arabidopsis thaliana, Arabidopsis thaliana Col-0
Protein: FPGS1 (F4K2A1) [Arabidopsis thaliana, Arabidopsis thaliana Col-0]
Natural substrates and products: ATP + tetrahydropteroyl-[gamma-Glu]n + L-glutamate -> ADP + phosphate + tetrahydropteroyl-[gamma-Glu]n+1 [Arabidopsis thaliana, Arabidopsis thaliana Col-0]
Cofactors: ATP [Arabidopsis thaliana]
Metals and ions: Mg2+ (required) [Arabidopsis thaliana]
Function: malfunction (loss of function of folylpolyglutamate synthetase 1 reduces lignin content and improves cell wall digestibility in Arabidopsis thaliana. fpgs1 mutants in Arabidopsis show reduced levels of methionine and other C1 metabolic intermediates in young seedlings. Total lignin is low in fpgs1 mutant plants leading to higher saccharification efficiency of the mutant. The decrease in total lignin in fpgs1 is mainly due to lower guaiacyl lignin levels. Glycome profiling reveals subtle alterations in the cell walls of fpgs1, the degree of methylationof 4-O-methyl glucuronoxylan in hemicellulosic polysaccharides is reduced in the fpgs1 mutant, NMR analysis. Transcript profiling of mutant fpgs1 inflorescence stems reveals downregulation of genes in the phenylpropanoid, methylation, and C1 pathways, overview. Phenotype, overview) [Arabidopsis thaliana]; physiological function (in plants, the C1 pathway is crucial for the synthesis of a large number of secondary metabolites, including lignin. Lignin is a complex, polymeric phenylpropanoid-derived compound, which confers mechanical strength to the cell wall by cross-linking different polysaccharides, especially in fibers and tracheary elements. Tetrahydrofolate and its derivatives, collectively referred to as folates, are crucial cofactors for C1 metabolic pathway enzymes. Folylpolyglutamate synthetase (FPGS) catalyzes the addition of a glutamate tail to folates to form folylpolyglutamates. Folate polyglutamylation is carried out by the enzyme folylpolyglutamate synthetase (FPGS). Isozyme FPGS1 has a role in lignocellulosic formation) [Arabidopsis thaliana]
Localisation: chloroplast (isozyme FPGS1) [Arabidopsis thaliana]; subcellular localization of the three isoforms of FPGS in Arabidopsis thaliana: FPGS1 is localized in plastid, FPGS2 in mitochondria, and FPGS3 in the cytosol [Arabidopsis thaliana]
Source tissue: inflorescence stem [Arabidopsis thaliana]; vascular tissue (isozyme FPGS1 is preferentially expressed in vascular tissues) [Arabidopsis thaliana]
Variants: construction of a fpgs1 knockout mutant, transcripts of a number of genes in the C1 and lignin pathways had altered expression in fpgs1 mutants, microarray analysis and quantitative real-time RT-PCR. Total lignin is low in fpgs1 mutant plants leading to higher saccharification efficiency of the mutant. The decrease in total lignin in fpgs1 is mainly due to lower guaiacyl lignin levels. Glycome profiling reveals subtle alterations in the cell walls of fpgs1, the degree of methylation of 4-O-methyl glucuronoxylan in hemicellulosic polysaccharides is reduced in the fpgs1 mutant, NMR analysis [Arabidopsis thaliana]
Application: the enzyme is a viable target for reducing cell wall recalcitrance in plants [Arabidopsis thaliana]
Names used: folylpolyglutamate synthetase 1 [Arabidopsis thaliana]; FPGS [Arabidopsis thaliana]; FPGS1 [Arabidopsis thaliana]

Raz, S.; Stark, M.; Assaraf, Y.G. Folylpoly-gamma-glutamate synthetase A key determinant of folate homeostasis and antifolate resistance in cancer (2016), Drug Resist. Updat., 28, 43-64 .
Organisms: Cricetulus griseus, Escherichia coli, Homo sapiens, Lacticaseibacillus casei, Mus musculus, Rattus norvegicus
Protein: FPGS (Q924L9) [Cricetulus griseus]; folC (P08192) [Escherichia coli]; FPGS (Q05932), FPGS (Q96LE3) [Homo sapiens]; fpgS (P15925) [Lacticaseibacillus casei]; Fpgs (P48760) [Mus musculus]; Fpgs (M0R401) [Rattus norvegicus]
Natural substrates and products: ATP + tetrahydropteroyl-[gamma-Glu]n + L-glutamate -> ADP + phosphate + tetrahydropteroyl-[gamma-Glu]n+1 [Lacticaseibacillus casei, Escherichia coli, Rattus norvegicus, Cricetulus griseus, Mus musculus, Homo sapiens]
Cofactors: ATP [Lacticaseibacillus casei, Escherichia coli, Rattus norvegicus, Cricetulus griseus, Mus musculus, Homo sapiens]
Metals and ions: Mg2+ (required) [Lacticaseibacillus casei, Escherichia coli, Rattus norvegicus, Cricetulus griseus, Mus musculus, Homo sapiens]
Function: malfunction (decreased FPGS activity is found to underlie intrinsic antifolate resistance in several human cells and tumor cell lines. Inherent methotrexate resistance in head and neck squamous carcinoma cells is attributed to a 3fold decrease in their cellular FPGS activity. Intrinsic resistance to MTX via reduced FPGS activity is also found in sarcoma patients. FPGS-deficient cells display parental sensitivity to methotrexate (MTX), detailed overview. Low MTX-polyglutamate levels are correlated with reduced response to MTX treatment in rheumatoid arthritis patients) [Homo sapiens]; malfunction (knockout of the FPGS gene in mice results in embryonic lethality. Decreased translation of the FPGS mRNA is demonstrated in edatrexate (EDX)-resistant L-1210 cells obtained from mice treated with EDX. While 7 EDX-resistant clones display FPGS-based EDX resistance, only one leukemia cell line which displays the greatest loss of FPGS activity, exhibits reduced translation of FPGS mRNA upon in vitro translation experiments. Insufficient FPGS translation is not a common mechanism of loss of FPGS activity) [Mus musculus]; malfunction (the lack of FPGS activity in catalytically inactive AUXB1 mutant cells results in intracellular folate pools in AUXB1 cells that are composed predominantly of folate monoglutamates which are rapidly exported out of cells (i.e. via the ATP-driven exporters and the bidirectional anion exchanger RFC). In turn, the cells retain only 10% of the intracellular folate pool presentin parental CHO cells, and lose 50% of their folate pools as fast as 2 h after transfer to a folate-depleted medium. AUXB1 cells have lower intracellular concentrations of folatescompared to the growth medium. FPGS-null AUXB1 cells have very little intracellular folate concentrations, albeit they can grow in the absence of purines or thymidine provided, their growth medium is supplemented with high folate concentrations. But they fail to grow in the absence of glycine at any folate medium concentration, suggesting the complete deficiency of mitochondrial folatesin these cells. AUXB1 cells transfected with Escherichia coli FPGS can only yield a triglutamate folate tail in AUXB1 cells. Both eFPGS and human cytosolic FPGS (hcFPGS) can rescue nucleoside auxotrophy of AUXB1 cells. Transfection of AUXB1 cells with hcFPGS complements growth in methionine-free medium, while cytosolic eFPGS does not) [Cricetulus griseus]; metabolism (subcellular compartmentalization of one-carbon metabolism in mammalian cells involving the enzyme, overview) [Rattus norvegicus, Mus musculus, Homo sapiens]; 3D-modeling analysis suggests that C388 is located at the entrance to the active site of this enzyme [Homo sapiens]; amino acids D335, H338 and R377 participate in the alignment of glutamic acid in the active site [Homo sapiens]; physiological function (FPGS catalyzes the addition of a long polyglutamate chain to folates andantifolates, hence rendering them polyanions which are efficiently retained in the cell and are now bound with enhanced affinity by various folate-dependent enzymes. Mammalians are devoid of autonomous biosynthesis of folates and hence must obtain them from the diet. Reduced folate cofactors are B9-vitamins which play a key role as donors of one-carbon unitsin the biosynthesis of purine nucleotides, thymidylate and amino acids as well as in a multitude of methylation reactions including DNA, RNA, histone and non-histone proteins, phospholipids, as well as intermediate metabolites. Folate-dependent one-carbon metabolism occurs in several subcellular compartments including the cytoplasm, mitochondria, and nucleus. Since folates are essential for DNA replication, intra-cellular folate cofactors play a central role in cancer biology and inflammatory autoimmune disorders. In the cytosol, folates are crucial for the catalytic activity of the nucleotide biosynthesis enzymes 5-aminoimidazole-4-carboxamide ribonu-cleotide (AICAR) and glycinamide ribonucleotide transformylase (GARTF) as well as for the remethylation of homocysteine to methionine by the enzyme methionine synthase (MS) and conversion of serine to glycine by serine hydroxymethyltransferase (SHMT) 1. In the nucleus, folates are crucial for the thymidylate biosynthesis enzyme, thymidylate synthase (TS). In mitochondria, folates are required for the biosynthesis of glycine by the enzyme SHMT-2, and for the synthesis of formyl-methionyl tRNA by the mitochondrial enzyme methionyl-tRNA formyltransferase (MTFMT). Cytosolic folates are mostly present as penta-to hexaglutamates, while mitochondrial folates have longer polyglutamate tails with hepta- and octaglutamate moieties in hamsters) [Cricetulus griseus]
Function: physiological function (the capacity of cells to accumulate folates several orders of magnitude above their extracellular concentration is predominantly attributable to the activity of the unique enzyme folylpoly-gamma-glutamate synthetase (FPGS). The enzyme is an ATP-dependent ligase which catalyzes the addition of a polyglutamate tail to reduced folates, one glutamate residue after the other (1-8 additional glutamate moieties). FPGS catalyzes the addition of a long polyglutamate chain to folates and antifolates, hence rendering them polyanions which are efficiently retained in the cell and are now bound with enhanced affinity by various folate-dependent enzymes, impact of polyglutamylation on intracellular folate homeostasis, overview. The average length of the polyglutamate tail is dependent upon the intracellular activity level of FPGS, the higher the protein level and activity, the longer the length of the polyglutamate congener swhich can be found within the cell. Mammalians are devoid of autonomous biosynthesis of folates and hence must obtain them from the diet. Reduced folate cofactors are B9-vitamins which play a key role as donors of one-carbon unitsin the biosynthesis of purine nucleotides, thymidylate and amino acids as well as in a multitude of methylation reactions including DNA, RNA, histone and non-histone proteins, phospholipids, as well as intermediate metabolites. Folate-dependent one-carbon metabolism occurs in several subcellular compartments including the cytoplasm, mitochondria, and nucleus. Since folates are essential for DNA replication, intracellular folate cofactors play a central role in cancer biology and inflammatory autoimmune disorders. In the cytosol, folates are crucial for the catalytic activity of the nucleotide biosynthesis enzymes 5-aminoimidazole-4-carboxamide ribonu-cleotide (AICAR) and glycinamide ribonucleotide transformylase (GARTF) as well as for the remethylation of homocysteine to methionine by the enzyme methionine synthase (MS) and conversion of serine to glycine by serine hydroxymethyltransferase (SHMT) 1. In the nucleus, folates are crucial for the thymidylate biosynthesis enzyme, thymidylate synthase (TS). In mitochondria, folates are required for the biosynthesis of glycine by the enzyme SHMT-2, and for the synthesis of formyl-methionyl tRNA by the mitochondrial enzyme methionyl-tRNA formyltransferase (MTFMT)) [Rattus norvegicus]; physiological function (the capacity of cells to accumulate folates several orders of magnitude above their extracellular concentration is predominantly attributable to the activity of the unique enzyme folylpoly-gamma-glutamate synthetase(FPGS). The enzyme is an ATP-dependent ligase which catalyzes the addition of a polyglutamate tail to reduced folates, one glutamate residue after the other (1-8 additional gluta-mate moieties). FPGS catalyzes the addition of a long polyglutamate chain to folates and antifolates, hence rendering them polyanions which are efficiently retained in the cell and are now bound with enhanced affinity by various folate-dependent enzymes, impact of polyglutamylation on intracellular folate homeostasis, overview. The average length of the polyglutamate tail is dependent upon the intracellular activity level of FPGS, the higher the protein level and activity, the longer the length of the polyglutamate congener swhich can be found within the cell. Mammalians are devoid of autonomous biosynthesis of folates and hence must obtain them from the diet. Reduced folate cofactors are B9-vitamins which play a key role as donors of one-carbon unitsin the biosynthesis of purine nucleotides, thymidylate and amino acids as well as in a multitude of methylation reactions including DNA, RNA, histone and non-histone proteins, phospholipids, as well as intermediate metabolites. Folate-dependent one-carbon metabolism occurs in several subcellular compartments including the cytoplasm, mitochondria, and nucleus. Since folates are essential for DNA replication, intracellular folate cofactors play a central role in cancer biology and inflammatory autoimmune disorders. In the cytosol, folates are crucial for the catalytic activity of the nucleotide biosynthesis enzymes 5-aminoimidazole-4-carboxamide ribonu-cleotide (AICAR) and glycinamide ribonucleotide transformylase (GARTF) as well as for the remethylation of homocysteine to methionine by the enzyme methionine synthase (MS) and conversion of serine to glycine by serine hydroxymethyltransferase (SHMT) 1. In the nucleus, folates are crucial for the thymidylate biosynthesis enzyme, thymidylate synthase (TS). In mitochondria, folates are required for the biosynthesis of glycine by the enzyme SHMT-2, and for the synthesis of formyl-methionyl tRNA by the mitochondrial enzyme methionyl-tRNA formyltransferase (MTFMT)) [Mus musculus]